ANAPC10: pathway-derived functional interactions
Reactome functional interaction network. Organism: Homo sapiens.

- ANAPC10 acts on [catalysis, inhibition, same complex, shared input] CDK2.
- ANAPC10 acts on [catalysis, same complex, shared input] RPS27A, UBA52, UBB, UBC.
- ANAPC10 acts on [catalysis] CDC6, CDT1, GMNN.
- ANAPC10 acts on and is acted on by [catalysis, same complex, shared input] ANAPC1, ANAPC11, ANAPC15, ANAPC16, ANAPC2, ANAPC4, ANAPC5, ANAPC7, BUB1B, BUB3, CDC16, CDC20, CDC23, CDC26, CDC27, CDK1, MAD2L1, UBE2C, UBE2D1, UBE2E1, UBE2S.
- ANAPC10 acts on and is inhibited (-) by [activation, inhibition, same complex, shared input] EHMT1, EHMT2.
- ANAPC10 acts on and is inhibited (-) by [activation, inhibition] VENTX.
- ANAPC10 is acted on by [catalysis, same complex, shared input] CCNB1, PLK1.
- ANAPC10 is acted on by [catalysis] ADRM1, PSMA1, PSMA2, PSMA3, PSMA4, PSMA5, PSMA6, PSMA7, PSMB1, PSMB2, PSMB3, PSMB4, PSMB5, PSMB6, PSMB7, PSMC1, PSMC2, PSMC3, PSMC4, PSMC5, PSMC6, PSMD1, PSMD11, PSMD12, PSMD13, PSMD14, PSMD2, PSMD3, PSMD6, PSMD7, PSMD8, SEM1.
- ANAPC10 is functionally linked, without direction, to [same complex, shared input] AURKA, AURKB, FZR1, NEK2, PTTG1, RB1, SKP2.
- ANAPC10 is functionally linked, without direction, to [same complex] ANAPC13.
- ANAPC10 is functionally linked, without direction, to [same reaction] CEBPB, NFKB1, RELA.
- ANAPC10 is inhibited by (-) [inhibition] CDKN1A, CDKN1B.